Glutathione: Biosynthesis and gamma-glutamyl cycle

Functional roles, each with the reactions it catalyses.

Gamma-glutamyltranspeptidase (EC 2.3.2.2)
  rxn00350: H2O + GSH <=> L-Glutamate + Cys-Gly
  rxn02791: L-Glutamate + L-3-Cyanoalanine <=> H2O + gamma-Glutamyl-beta-cyanoalanine
  rxn02792: L-Glutamate + H+ + L-3-Cyanoalanine <=> H2O + CO2 + gamma-Glutamyl-3-aminopropiononitrile
Glutamate--cysteine ligase (EC 6.3.2.2)
  rxn00646: ATP + L-Glutamate + L-Cysteine => ADP + Phosphate + H+ + gamma-Glutamylcysteine
Glutathione biosynthesis bifunctional protein gshF (EC 6.3.2.2)(EC 6.3.2.3)
  rxn00351: ATP + Glycine + gamma-Glutamylcysteine => ADP + Phosphate + GSH + H+
  rxn00646: ATP + L-Glutamate + L-Cysteine => ADP + Phosphate + H+ + gamma-Glutamylcysteine
Glutathione synthetase (EC 6.3.2.3)
  rxn00351: ATP + Glycine + gamma-Glutamylcysteine => ADP + Phosphate + GSH + H+
Predicted alternative glutathione synthetase (EC 6.3.2.3)
  rxn00351: ATP + Glycine + gamma-Glutamylcysteine => ADP + Phosphate + GSH + H+
Membrane alanine aminopeptidase N (EC 3.4.11.2)
  rxn00650: H2O + Cys-Gly <=> Glycine + L-Cysteine
  rxn12633: H2O + ala-L-asp-L <=> L-Alanine + L-Aspartate
  rxn12634: H2O + gly-glu-L <=> L-Glutamate + Glycine
  rxn12635: H2O + Gly-Met <=> Glycine + L-Methionine
  rxn12636: H2O + H+ + met-L-ala-L <=> L-Alanine + L-Methionine
  rxn12637: H2O + gly-asp-L <=> Glycine + L-Aspartate
  rxn12638: H2O + gly-pro-L <=> Glycine + L-Proline
  rxn12639: H2O + Ala-Gln <=> L-Alanine + L-Glutamine
  rxn12640: H2O + ala-L-glu-L <=> L-Glutamate + L-Alanine
  rxn12641: H2O + L-alanylglycine <=> Glycine + L-Alanine
  rxn12642: H2O + Ala-His <=> L-Alanine + H+ + L-Histidine
  rxn12643: H2O + Ala-Leu <=> L-Alanine + L-Leucine
  rxn12644: H2O + ala-L-Thr-L <=> L-Alanine + L-Threonine
  rxn12645: H2O + gly-asn-L <=> Glycine + L-Asparagine
  rxn12646: H2O + Gly-Gln <=> Glycine + L-Glutamine
  rxn12844: H2O + Gly-Cys <=> Glycine + L-Cysteine
  rxn12845: H2O + Gly-Leu <=> Glycine + L-Leucine
  rxn12846: H2O + Gly-Phe <=> Glycine + L-Phenylalanine
  rxn12847: H2O + Gly-Tyr <=> Glycine + L-Tyrosine
5-oxoprolinase (EC 3.5.2.9)
  rxn00186: 2 H2O + ATP + 5-Oxoproline <=> ADP + Phosphate + L-Glutamate + H+
Gamma-glutamyl cyclotransferase (EC 2.3.2.4)
  rxn01981: gamma-Glutamylcysteine <=> L-Cysteine + 5-Oxoproline

Class: Stress Response > Oxidative stress